SynGO synapse annotation of Grik5
Organism: Rattus norvegicus
Type: Gene Ontology causal activity model
Rationale: Figure 5. KA2 (Kainate receptor subunit) measured with western blot in pre- and post-synaptic fractions, was enriched in the latter. 8/9/2017 Pim - Experiments involve quantification of plasma membrane/surface levels of receptors via biotinylation assay. - Based on the known transmembrane topology of the protein, the "integral component of ... membrane" term was chosen.. Experimental description: Slices 400 lm thick were prepared from cortex and hippocampi of adult Wistar rats
Gene products: Grik5

Annotated activities:
1. activity of Grik5 [cell fractionation, immunodetection assay, qualitative western immunoblotting: PMID 16903873]
   occurs in: postsynaptic membrane (part of cerebral cortex) [PMID 16903873]